Organism: Homo sapiens
Category: Drug Action

Compounds and other labels in the diagram:
Sucrose

Pathway: Iron sucrose Drug Metabolism Action Pathway (PW146014)